MNXR111554: R07971

Reaction: NADH (MNXM10) + H(+) (MNXM1) + caffeine (MNXM680) + O2 (MNXM735438) = formaldehyde (MNXM1364673) + theophylline (MNXM2291) + NAD(+) (MNXM8) + H2O (WATER)
Mass and charge balanced.
EC numbers: 1.13.12.-

The same reaction in each source database:
- KEGG R07971: Caffeine + NADH + H+ + Oxygen <=> Theophylline + NAD+ + Formaldehyde + H2O
- ModelSEED rxn07761 (R07971): NADH + O2 + H+ + Caffeine = H2O + NAD + Formaldehyde + Theophylline
- VMH CFNR: O2 + h + Nicotinamide adenine dinucleotide - reduced + Caffeine => Water + Nicotinamide adenine dinucleotide + formaldehyde + 1,3-Dimethylxanthine
